Regulated operon: spo0A
Species: Bacillus subtilis 168
Database: DBTBS 4.1

Genes; Synonyms; Direction; Genome position; function, COG ID and conserved groups, where given
spo0A; sof-1; -; 2518023..2518826; COG0745TK; spo0A-BAC
Operon evidence: S1 nuclease mapping; Northern blotting (950 bp transcript from SigA promoter; 800 bp transcript from SigH promoter)
Reference: Ferrari FA, et al. (1985), Eymann C, et al. (2001), BSORF
Comments: The S1 nuclease mapping experiment showed that transcription terminates at the seventh nucleotide in the T-stretch TTTTGTTTTGGGG.
Binding factor
Regulation; Location; Absolute position; Binding seq.(cis-element); Experimental evidence
SigA; Promoter; -43:+15; 2519010..2519067; CCCTCTTCACTTCTCAGAATACATACGGTAAAATATACAAAAGAAGATTTTTCGACAA
Chibazakura T, et al. (1991): S1 Eymann C, et al. (2001): NB
SigA; Promoter; -42:+12; 2519019..2519072; TTGATCCCTCTTCACTTCTCAGAATACATACGGTAAAATATACAAAAGAAGATT
Predich M, et al. (1992): PE Eymann C, et al. (2001): NB
SigH; Promoter; -43:+4; 2518868..2518914; ATTTTTTTAGAGGGTATATAGCGGTTTTGTCGAATGTAAACATGTAG
Predich M, et al. (1992): PE Chibazakura T, et al. (1995): S1 DB RG Eymann C, et al. (2001): NB DB; Western blot
Spo0A; Positive; -18:-5; 2518876..2518889; TTTGTCGAATGTAA
Strauch MA, et al. (1992): FT
Spo0A; Negative; +38:+72; 2518953..2518987; AATTTCATTTTTAGTCGAAAAACAGAGAAAAACAT
Strauch MA, et al. (1992): FT
Spo0A; Negative; -5:+20; 2519005..2519029; AAAAGAAGATTTTTCGACAAATTCA
Strauch MA, et al. (1992): FT
Terminator sequence; Absolute position; Position from stop codon; Free energy [kcal/mol]
Downstream of
GTCATTAAATCAAACGTCTTTTATTTATTAGTTTGCGCTGATAAATAGGAGGCGTTTTGTTTTGGGGAC >>>>>>>>>>>>>>>>>> <<<<<<<<<<<<<<<<<<
spo0A
